Caption: Simplified representation of the Maillard reaction showing the formation of acrylamide, HMF and some of the many other reaction products, many of which contribute to the flavour and aroma of fried, baked, roasted and toasted foods. The pathway shown involves the formation of an Amadori compound from a Schiff base produced by a reaction between glucose and an amino acid. A related Heyns compound is formed from fructose. The deamination, dehydration and fragmentation of these compounds give rise to highly reactive carbonyl compounds, including HMF. These may react with free amino acids again, giving rise to a plethora of products. Acrylamide and HMF are highlighted by red frames. Adapted from [5]
Paper: Reducing the Risk of Acrylamide and Other Processing Contaminant Formation in Wheat Products. Navneet Kaur, et al. Foods. 2023 Sep;12(17). PMC10486470, F1
Pathway figure: Simplified representation of the Maillard reaction showing the formation of acrylamide, HMF and some of the many other reaction products, many of which contribute to the flavour and aroma of fried, baked, roasted and toasted foods
